UNG
Type: protein
Organism: Homo sapiens
Identifier: P13051
Protein name: Uracil-DNA glycosylase

Curated causal relations that act on it:
CyclinA2/CDK2 (complex: CCNA2, CDK2) up-regulates the activity of UNG by phosphorylation at Ser64 (EPGTPPSsPLSAEQL), Ser14 (LYSFFSPsPARKRHA), Ser12 (KTLYSFFsPSPARKR), Ser23 (ARKRHAPsPEPAVQG).
  Evidence (PMID 18079698; Homo sapiens, HeLa cell): We investigated the ability of four active CDK/cyclin pairs to phosphorylate UNG2 in vitro.When UNG2 was subjected to in vitro phosphorylation by either of these sets of CDK/cyclins, multiple phosphorylated forms of UNG2 were observed (Figure 5B). Mass spectrometry analyses revealed that the 'early' CDK4/cyclin D and CDK2/cyclin E kinases were able to phosphorylate all three UNG2 Ser/Thr residues observed in vivo (only CDK2/cyclin E shown). Of these, only S64 was phosphorylated by the 'late' CDK2/cyclin A and CDK1/cyclin B kinases.Mass spectrometry analyses revealed that the 'early' CDK4/cyclin D and CDK2/cyclin E kinases were able to phosphorylate all three UNG2 Ser/Thr residues observed in vivo (only CDK2/cyclin E shown). Of these, only S64 was phosphorylated by the 'late' CDK2/cyclin A and CDK1/cyclin B kinases (Figure 5B, upper panels) in agreement with the accumulation of this phosphorylation in G2 (Figure 3B). In addition, (unspecific) phosphorylation by all kinases was observed at S12 and S14.

CyclinB/CDK1 (complex: CDK1, CCNB1) up-regulates the activity of UNG by phosphorylation at Ser12 (KTLYSFFsPSPARKR), Ser64 (EPGTPPSsPLSAEQL), Ser23 (ARKRHAPsPEPAVQG), Ser14 (LYSFFSPsPARKRHA), Thr60 (AGQEEPGtPPSSPLS).
  Evidence (PMID 18079698; Homo sapiens, HeLa cell): We investigated the ability of four active CDK/cyclin pairs to phosphorylate UNG2 in vitro.When UNG2 was subjected to in vitro phosphorylation by either of these sets of CDK/cyclins, multiple phosphorylated forms of UNG2 were observed (Figure 5B). Mass spectrometry analyses revealed that the 'early' CDK4/cyclin D and CDK2/cyclin E kinases were able to phosphorylate all three UNG2 Ser/Thr residues observed in vivo (only CDK2/cyclin E shown). Of these, only S64 was phosphorylated by the 'late' CDK2/cyclin A and CDK1/cyclin B kinases.Mass spectrometry analyses revealed that the 'early' CDK4/cyclin D and CDK2/cyclin E kinases were able to phosphorylate all three UNG2 Ser/Thr residues observed in vivo (only CDK2/cyclin E shown). Of these, only S64 was phosphorylated by the 'late' CDK2/cyclin A and CDK1/cyclin B kinases (Figure 5B, upper panels) in agreement with the accumulation of this phosphorylation in G2 (Figure 3B). In addition, (unspecific) phosphorylation by all kinases was observed at S12 and S14.

CyclinD/CDK4 (complex: CDK4, CCND1) up-regulates the activity of UNG by phosphorylation at Ser12 (KTLYSFFsPSPARKR), Ser23 (ARKRHAPsPEPAVQG), Ser14 (LYSFFSPsPARKRHA), Thr60 (AGQEEPGtPPSSPLS).
  Evidence (PMID 18079698; Homo sapiens, HeLa cell): We investigated the ability of four active CDK/cyclin pairs to phosphorylate UNG2 in vitro.When UNG2 was subjected to in vitro phosphorylation by either of these sets of CDK/cyclins, multiple phosphorylated forms of UNG2 were observed (Figure 5B). Mass spectrometry analyses revealed that the 'early' CDK4/cyclin D and CDK2/cyclin E kinases were able to phosphorylate all three UNG2 Ser/Thr residues observed in vivo (only CDK2/cyclin E shown). Of these, only S64 was phosphorylated by the 'late' CDK2/cyclin A and CDK1/cyclin B kinases.Mass spectrometry analyses revealed that the 'early' CDK4/cyclin D and CDK2/cyclin E kinases were able to phosphorylate all three UNG2 Ser/Thr residues observed in vivo (only CDK2/cyclin E shown). Of these, only S64 was phosphorylated by the 'late' CDK2/cyclin A and CDK1/cyclin B kinases (Figure 5B, upper panels) in agreement with the accumulation of this phosphorylation in G2 (Figure 3B). In addition, (unspecific) phosphorylation by all kinases was observed at S12 and S14.

CyclinE/CDK2 (complex: CCNE2, CDK2) up-regulates the activity of UNG by phosphorylation at Ser14 (LYSFFSPsPARKRHA), Ser23 (ARKRHAPsPEPAVQG), Thr60 (AGQEEPGtPPSSPLS), Ser12 (KTLYSFFsPSPARKR).
  Evidence (PMID 18079698; Homo sapiens, HeLa cell): We investigated the ability of four active CDK/cyclin pairs to phosphorylate UNG2 in vitro.When UNG2 was subjected to in vitro phosphorylation by either of these sets of CDK/cyclins, multiple phosphorylated forms of UNG2 were observed (Figure 5B). Mass spectrometry analyses revealed that the 'early' CDK4/cyclin D and CDK2/cyclin E kinases were able to phosphorylate all three UNG2 Ser/Thr residues observed in vivo (only CDK2/cyclin E shown). Of these, only S64 was phosphorylated by the 'late' CDK2/cyclin A and CDK1/cyclin B kinases.Mass spectrometry analyses revealed that the 'early' CDK4/cyclin D and CDK2/cyclin E kinases were able to phosphorylate all three UNG2 Ser/Thr residues observed in vivo (only CDK2/cyclin E shown). Of these, only S64 was phosphorylated by the 'late' CDK2/cyclin A and CDK1/cyclin B kinases (Figure 5B, upper panels) in agreement with the accumulation of this phosphorylation in G2 (Figure 3B). In addition, (unspecific) phosphorylation by all kinases was observed at S12 and S14.

PPM1D (Protein phosphatase 1D) down-regulates the activity of UNG by dephosphorylation.
  Evidence (PMID 15327777; Homo sapiens): PPM1D dephosphorylation of UNG2 is correlated with reduced UNG2 activity on uracil-containing templates. This result suggests that PPM1D specifically inhibits UNG2 and not other uracil DNA glycosylases.

GSK3A (Glycogen synthase kinase-3 alpha) destabilizes UNG by phosphorylation at Thr60 (AGQEEPGtPPSSPLS), Ser64 (EPGTPPSsPLSAEQL); target modified by phosphorylation:Ser64.
  Evidence (PMID 27875297; Homo sapiens, OVCAR-3 cell): Here we show that glycogen synthase kinase 3 (GSK-3) interacts with and phosphorylates UNG2 at Thr60 and that Thr60 phosphorylation requires a Ser64 priming phosphorylation event. phosphorylation of Thr60 and Ser64 creates a cyclin E/c-Myc-like phosphodegron that promotes polyubiquitylation and proteasome-mediated degradation

GSK3B (Glycogen synthase kinase-3 beta) destabilizes UNG by phosphorylation at Ser64 (EPGTPPSsPLSAEQL), Thr60 (AGQEEPGtPPSSPLS).
  Evidence (PMID 27875297; Homo sapiens, OVCAR-3 cell): Here we show that glycogen synthase kinase 3 (GSK-3) interacts with and phosphorylates UNG2 at Thr60 and that Thr60 phosphorylation requires a Ser64 priming phosphorylation event. phosphorylation of Thr60 and Ser64 creates a cyclin E/c-Myc-like phosphodegron that promotes polyubiquitylation and proteasome-mediated degradation

Cullin4-RBX1-DDB1 (complex: RBX1, CUL4A, DDB1, CRBN) destabilizes UNG by ubiquitination.
  Evidence (PMID 20870715; Homo sapiens, HEK-293 cell): Using reconstituted CRL4(DCAF1) and CRL4(DCAF1-Vpr) E3 ubiquitin ligases in vitro reveals that UNG2 ubiquitination (ubiquitylation) is facilitated by Vpr. Co-expression of DCAF1 and Vpr causes down-regulation of UNG2 in a proteasome-dependent manner, with Vpr mutants that are defective in UNG2 or DCAF1 binding abrogating this effect.